Pathway figure: Sustainable Biomass‐Derived Single‐Atom Catalysts for Fenton‐Like Catalysis
Paper: PMC12410915
